# Lppr5, lipid phosphate phosphatase-related protein type 5 (Mus musculus)

Lipid-related gene in the LIPID MAPS Proteome Database (LMP005206). Gene ID 75769. UniProt Q8BJ52.

Synonyms: 4833424O15Rik; PRG-5; Pap2d
Alternate names: lipid phosphate phosphatase-related protein type 5; plasticity related gene 5; plasticity-related gene 5 protein; phosphatidic acid phosphatase type 2d
Map Location: 3 3 G2
EC Number: 3.1.3.-
Similarity: Belongs to the PA-phosphatase related phosphoesterase family. {ECO:0000305}.
Subcellular Location: Membrane {ECO:0000305}; Multi-pass membrane protein {ECO:0000305}.
GO function: hydrolase activity (IEA)
GO component: integral component of membrane (IEA)
Domains: Lipid phosphate phosphatase-related protein type 5; Phosphatidic acid phosphatase type 2/haloperoxidase